Central carbon metabolism in S
Evaluation of Gene Modification Strategies for the Development of Low-Alcohol-Wine Yeasts. C. Varela, et al. Appl Environ Microbiol. 2012 Sep;78(17):6068-6077. PMC3416606, F1

Central carbon metabolism in S. cerevisiae, including glycolysis, the pentose phosphate pathway, and the TCA cycle. Genes in bold were modified in this work. ACO1 and -2, aconitase; ACS1, acetyl coenzyme A (CoA) synthetase; ADH1 to -5, alcohol dehydrogenase; ALD4 to -6, aldehyde dehydrogenase; BDH1, butanediol dehydrogenase; CDC19, pyruvate kinase; CIT1 to -3, citrate synthase; ENO1 and -2, enolase; FBA1, fructose-bisphosphate aldolase; FRD1, fumarate reductase; FUM1, fumarase; GND1 and -2, 6-phophogluconate dehydrogenase; GOX, glucose oxidase; GPD1 and -2, glycerol-3-phosphate dehydrogenase; GPM1, phosphoglycerate mutase; HOR2, glycerol-3-phosphatase; HXK1 and -2, hexokinase; ICL1, isocitrate lyase; IDH1 and -2, isocitrate dehydrogenase; KGD1 and -2, α-ketoglutarate dehydrogenase; LSC1 and -2, succinyl-CoA ligase; MDH1 to -3, malate dehydrogenase; MLS1, malate synthase; OSM1, fumarate reductase; PDA1, pyruvate dehydrogenase alpha unit; PDB1, pyruvate dehydrogenase beta unit; PDC1, -2, and -5, pyruvate decarboxylase; PFK1 and -2, phosphofructokinase; PGK1, phosphoglycerate kinase; PGI1, phosphoglucose isomerase; PYC1 and -2, pyruvate carboxylase; PYK2, pyruvate kinase; RKI1, ribose-5-phosphate ketol-isomerase; RHR2, glycerol-3-phosphatase; RPE1, ribulose-5-phosphate epimerase; SDH1 to -3, succinate dehydrogenase; SOL3 and -4, 6-phosphogluconolactonase; TAL1, transaldolase; TDH1 to -3, glyceraldehyde-3-phosphate dehydrogenase; TKL1 and -2, transketolase; TPI1, triosephosphate isomerase; ZWF1, glucose-6-phosphate dehydrogenase.

Candidate Homo sapiens genes, from OCR of the figure and alias matching: GPD1, TAL1, GPD2, PGK1, ENO2, ENO1, PDA1, SQSTM1, BDH1, MDH1, ACO1, ACO2, MDH2, IDH1, IDH2
